Reaction: NADH + H+ + Mevaldate <-> NAD+ + Mevalonate (SABIO-RK)

Pseudomonas mevalonii: hydroxymethylglutaryl-CoA reductase (EC 1.1.1.88), mvaA (P13702). Source: Purification and properties of 3-hydroxy-3-methylglutaryl coenzyme A reductase from Pseudomonas (PMID 4321764).
  - NADH + Mevaldate + H+ => NAD+ + Mevalonate; pH 7.1, 30 °C; Km(NADH) 0.00036 ± 8e-05 M, concentration(NADH) 5.3e-06 to 0.000121 M, concentration(Mevaldate) 0.000335 to 0.00324 M, Km(Mevaldate) 0.009 ± 0.003 M
  - Mevaldate + NADH + H+ => NAD+ + Mevalonate; inhibited by 3-Hydroxy-3-methylglutarate; rate law Competitive inhibition; pH 7.1, 30 °C; Ki(3-Hydroxy-3-methylglutarate) 0.00228 M, concentration(NADH) 0.00026 M, concentration(Mevaldate) 0.00057 to 0.0057 M, concentration(3-Hydroxy-3-methylglutarate) 0 to 0.00286 M